Caption: Treatment with resveratrol could decrease expression of miR-21 and finally decrease cancer cell survival; these events have been occurred after enhancing PTEN expression and blocking PI3K/AKT and mTOR pathways []. Also, resveratrol could decrease cancer cell survival and proliferation via inhibiting the ERK1/2 pathway [, ]
Paper: Disease-associated regulation of gene expression by resveratrol: Special focus on the PI3K/AKT signaling pathway. Soudeh Ghafouri-Fard, et al. Cancer Cell Int. 2022;22:298. PMC9524725, F3
Pathway figure: Disease-associated regulation of gene expression by resveratrol: Special focus on the PI3K/AKT signaling pathway
